Ionomycin (part 2 of 2)
Mus musculus, Comparative Toxicogenomics Database, MeSH D015759

- [Cyclosporine co-treated with Ionomycin co-treated with Tetradecanoylphorbol Acetate] results in decreased expression of IL4 protein (PMID 15588918)
- deoxynivalenol promotes the reaction [[Tetradecanoylphorbol Acetate co-treated with Ionomycin] results in increased expression of IL4 mRNA] (PMID 8658534)
- deoxynivalenol promotes the reaction [[Tetradecanoylphorbol Acetate co-treated with Ionomycin] results in increased expression of IL4 protein] (PMID 8658534)
- Dimaprit inhibits the reaction [[Tetradecanoylphorbol Acetate co-treated with Ionomycin] results in increased expression of IL4 protein] (PMID 19277450)
- Famotidine inhibits the reaction [Dimaprit inhibits the reaction [[Tetradecanoylphorbol Acetate co-treated with Ionomycin] results in increased expression of IL4 protein]] (PMID 19277450)
- Histamine inhibits the reaction [[Tetradecanoylphorbol Acetate co-treated with Ionomycin] results in increased expression of IL4 protein] (PMID 19277450)
- lactacystin inhibits the reaction [[Tetradecanoylphorbol Acetate co-treated with Ionomycin] results in increased expression of IL4 mRNA] (PMID 22398747)
- nonylphenol promotes the reaction [[[Tetradecanoylphorbol Acetate co-treated with Ionomycin] promotes the reaction [NFATC3 protein binds to IL4 promoter]] which results in increased expression of IL4 mRNA] (PMID 12709020, 12709020)
- [Pentamidine co-treated with Ionomycin co-treated with Tetradecanoylphorbol Acetate] results in decreased expression of IL4 protein (PMID 15588918)
- [PSMB8 protein co-treated with PSMB10 protein] affects the reaction [[Tetradecanoylphorbol Acetate co-treated with Ionomycin] results in increased expression of IL4 mRNA] (PMID 22398747)
- [Sirolimus co-treated with Ionomycin co-treated with Tetradecanoylphorbol Acetate] results in decreased expression of IL4 protein (PMID 15588918)
- [Tetradecanoylphorbol Acetate co-treated with Ionomycin] promotes the reaction [NFATC2 protein binds to IL4 promoter] (PMID 25114106)
- [Tetradecanoylphorbol Acetate co-treated with Ionomycin] promotes the reaction [NFATC3 protein binds to IL4 promoter] (PMID 12709020)
- [[Tetradecanoylphorbol Acetate co-treated with Ionomycin] promotes the reaction [NFATC3 protein binds to IL4 promoter]] which results in increased expression of IL4 mRNA (PMID 12709020, 12709020)
- [Tetradecanoylphorbol Acetate co-treated with Ionomycin] results in increased expression of IL4 mRNA (PMID 22398747, 25114106)
- [Tetradecanoylphorbol Acetate co-treated with Ionomycin] results in increased expression of IL4 protein (PMID 19277450, 25114106)
- [Toluene 2,4-Diisocyanate co-treated with Ionomycin co-treated with Tetradecanoylphorbol Acetate] results in increased expression of IL4 protein (PMID 15588918)
- deoxynivalenol promotes the reaction [[Tetradecanoylphorbol Acetate co-treated with Ionomycin] results in increased expression of IL5 mRNA] (PMID 8658534)
- deoxynivalenol promotes the reaction [[Tetradecanoylphorbol Acetate co-treated with Ionomycin] results in increased expression of IL5 protein] (PMID 8658534)
- [Tetradecanoylphorbol Acetate co-treated with Ionomycin] results in increased expression of IL6 mRNA (PMID 22398747)
- PLD2 protein promotes the reaction [[Tetradecanoylphorbol Acetate co-treated with Ionomycin] results in increased phosphorylation of and results in increased activity of MAPK1 protein] (PMID 18423386)
- [Tetradecanoylphorbol Acetate co-treated with Ionomycin] results in increased phosphorylation of and results in increased activity of MAPK1 protein (PMID 18423386)
- PLD2 protein promotes the reaction [[Tetradecanoylphorbol Acetate co-treated with Ionomycin] results in increased phosphorylation of and results in increased activity of MAPK3 protein] (PMID 18423386)
- [Tetradecanoylphorbol Acetate co-treated with Ionomycin] results in increased phosphorylation of and results in increased activity of MAPK3 protein (PMID 18423386)
- Okadaic Acid inhibits the reaction [Ionomycin results in decreased phosphorylation of MAPT protein] (PMID 9200503)
- Hydrogen Peroxide inhibits the reaction [Ionomycin results in decreased phosphorylation of NFATC1 protein] (PMID 12203019)
- 6-methoxyflavone inhibits the reaction [[Tetradecanoylphorbol Acetate co-treated with Ionomycin] affects the localization of NFATC2 protein] (PMID 25114106)
- Cyclosporine inhibits the reaction [[Tetradecanoylphorbol Acetate co-treated with Ionomycin] results in decreased phosphorylation of and affects the localization of NFATC2 protein] (PMID 25114106)
- [Ionomycin co-treated with Tetradecanoylphorbol Acetate] affects the localization of and results in decreased phosphorylation of NFATC2 protein (PMID 17615583)
- Sodium Acetate inhibits the reaction [[Ionomycin co-treated with Tetradecanoylphorbol Acetate] affects the localization of NFATC2 protein] (PMID 17615583)
- [Tetradecanoylphorbol Acetate co-treated with Ionomycin] results in decreased phosphorylation of and affects the localization of NFATC2 protein (PMID 25114106)
- NFE2L2 gene mutant form results in increased susceptibility to Ionomycin (PMID 12842875)
- NFE2L2 protein results in decreased susceptibility to Ionomycin (PMID 12842875)
- 2-tert-butylhydroquinone inhibits the reaction [[Tetradecanoylphorbol Acetate co-treated with Ionomycin] results in increased expression of PRF1 protein] (PMID 30171972)
- [Tetradecanoylphorbol Acetate co-treated with Ionomycin] results in increased expression of PRF1 protein (PMID 30171972)
- [PSMB8 protein co-treated with PSMB10 protein] affects the reaction [[Tetradecanoylphorbol Acetate co-treated with Ionomycin] results in increased expression of TBX21 mRNA] (PMID 22398747)
- [PSMB8 protein co-treated with PSMB10 protein] affects the susceptibility to [Tetradecanoylphorbol Acetate co-treated with Ionomycin] (PMID 22398747)
- SYN1 protein affects the susceptibility to Ionomycin (PMID 22759588)
- lactacystin inhibits the reaction [[Tetradecanoylphorbol Acetate co-treated with Ionomycin] results in increased expression of TBX21 mRNA] (PMID 22398747)
- [Tetradecanoylphorbol Acetate co-treated with Ionomycin] results in increased expression of TBX21 mRNA (PMID 22398747)
- Dimaprit inhibits the reaction [[Tetradecanoylphorbol Acetate co-treated with Ionomycin] results in increased expression of TNF protein] (PMID 19277450)
- Famotidine inhibits the reaction [Dimaprit inhibits the reaction [[Tetradecanoylphorbol Acetate co-treated with Ionomycin] results in increased expression of TNF protein]] (PMID 19277450)
- Histamine inhibits the reaction [[Tetradecanoylphorbol Acetate co-treated with Ionomycin] results in increased expression of TNF protein] (PMID 19277450)
- lactacystin inhibits the reaction [[Tetradecanoylphorbol Acetate co-treated with Ionomycin] results in increased expression of TNF mRNA] (PMID 22398747)
- [Tetradecanoylphorbol Acetate co-treated with Ionomycin] results in increased expression of TNF mRNA (PMID 22398747)
- [Tetradecanoylphorbol Acetate co-treated with Ionomycin] results in increased expression of TNF protein (PMID 19277450)
- Ionomycin promotes the reaction [Calcium Chloride inhibits the reaction [resiniferatoxin affects the reaction [[Sodium Chloride co-treated with benzamil] results in increased activity of TRPV1 protein]]] (PMID 19553475)
- [Tetradecanoylphorbol Acetate co-treated with Ionomycin] promotes the reaction [deoxynivalenol results in decreased expression of ZEB1 protein] (PMID 11893416)

Effects on cell and tissue processes:
- Cyclosporine inhibits the reaction [Ionomycin results in increased apoptotic process], in B-Lymphocytes, Cell Line, Tumor (PMID 7514101)
- Ionomycin results in increased apoptotic process, in B-Lymphocytes, Cell Line, Tumor (PMID 7514101)
- Tacrolimus inhibits the reaction [Ionomycin results in increased apoptotic process], in B-Lymphocytes, Cell Line, Tumor (PMID 7514101)
- Ionomycin affects the reaction [CALR protein affects bone mineralization], in Embryo, Mammalian, Stem Cells (PMID 32220932)
- Ionomycin affects the reaction [[CALR protein affects bone mineralization] which affects the expression of ACAN mRNA], in Embryo, Mammalian, Stem Cells (PMID 32220932)
- Ionomycin affects the reaction [[CALR protein affects bone mineralization] which affects the expression of BGLAP mRNA], in Embryo, Mammalian, Stem Cells (PMID 32220932)
- Ionomycin affects the reaction [[CALR protein affects bone mineralization] which affects the expression of RUNX2 mRNA], in Embryo, Mammalian, Stem Cells (PMID 32220932)
- Ionomycin affects the reaction [[CALR protein affects bone mineralization] which affects the expression of SOX9 mRNA], in Embryo, Mammalian, Stem Cells (PMID 32220932)
- Ionomycin affects the reaction [[CALR protein affects bone mineralization] which affects the expression of SP7 mRNA], in Embryo, Mammalian, Stem Cells (PMID 32220932)
- Ionomycin results in increased calcium ion homeostasis, in Mast Cells (PMID 18559098)
- Ionomycin affects calcium-mediated signaling, in Kidney Tubules, Collecting, Cell Line, Transformed (PMID 27956381)
- 2-tert-butylhydroquinone affects the reaction [[Tetradecanoylphorbol Acetate co-treated with Ionomycin] results in increased cell maturation], in Killer Cells, Natural (PMID 30171972)
- [Tetradecanoylphorbol Acetate co-treated with Ionomycin] results in increased cell maturation, in Killer Cells, Natural (PMID 30171972)
- [Ionomycin co-treated with Tetradecanoylphorbol Acetate] results in increased cell population proliferation, in Spleen, T-Lymphocytes, Cells, Cultured (PMID 1624223)
- Tetrachlorodibenzodioxin inhibits the reaction [[Ionomycin co-treated with Tetradecanoylphorbol Acetate] results in increased cell population proliferation], in B-Lymphocytes (PMID 7826659)
- [Tetradecanoylphorbol Acetate co-treated with Ionomycin] results in increased cell population proliferation, in B-Lymphocytes (PMID 7826659)
- Ionomycin affects cellular calcium ion homeostasis, in Pancreas, Acinar Cells, Cell Line (PMID 32578922)
- Ionomycin affects cellular calcium ion homeostasis, in Leydig Cells, Cell Line, Cytosol (PMID 33288293)
- Ionomycin affects cellular calcium ion homeostasis, in Leydig Cells, Cell Line, Mitochondria (PMID 33288293)
- Ionomycin affects cellular calcium ion homeostasis, in Sertoli Cells, Cell Line, Cytosol (PMID 33288293)
- Ionomycin affects cellular calcium ion homeostasis, in Sertoli Cells, Cell Line, Mitochondria (PMID 33288293)
- Ionomycin affects cellular calcium ion homeostasis, in Bone Marrow, Mast Cells, Cells, Cultured, Cytosol (PMID 28823644)
- [Ionomycin affects cellular calcium ion homeostasis] which results in increased abundance of Calcium, in Bone Marrow, Mast Cells, Cells, Cultured, Cytosol (PMID 28823644)
- Ionomycin results in increased mast cell chemotaxis, in Mast Cells (PMID 18559098)
- Egtazic Acid inhibits the reaction [Ionomycin results in increased mast cell degranulation], in Bone Marrow, Mast Cells, Cells, Cultured (PMID 28823644)
- Ionomycin results in increased mast cell degranulation, in Bone Marrow, Mast Cells, Cells, Cultured (PMID 28823644)
- 2-tert-butylhydroquinone inhibits the reaction [[Tetradecanoylphorbol Acetate co-treated with Ionomycin] results in increased natural killer cell activation], in Leukocytes (PMID 30171972)
- 2-tert-butylhydroquinone inhibits the reaction [[Tetradecanoylphorbol Acetate co-treated with Ionomycin] results in increased natural killer cell activation], in Spleen, Cells, Cultured (PMID 32702509)
- [2-tert-butylhydroquinone inhibits the reaction [[Tetradecanoylphorbol Acetate co-treated with Ionomycin] results in increased natural killer cell activation]] which results in decreased expression of CD69 protein, in Spleen, Cells, Cultured (PMID 32702509)
- [2-tert-butylhydroquinone inhibits the reaction [[Tetradecanoylphorbol Acetate co-treated with Ionomycin] results in increased natural killer cell activation]] which results in decreased expression of GZMB protein, in Spleen, Cells, Cultured (PMID 32702509)
- [2-tert-butylhydroquinone inhibits the reaction [[Tetradecanoylphorbol Acetate co-treated with Ionomycin] results in increased natural killer cell activation]] which results in decreased expression of IFNG protein, in Spleen, Cells, Cultured (PMID 32702509)
- [2-tert-butylhydroquinone inhibits the reaction [[Tetradecanoylphorbol Acetate co-treated with Ionomycin] results in increased natural killer cell activation]] which results in decreased expression of IL2RA protein, in Spleen, Cells, Cultured (PMID 32702509)
- [2-tert-butylhydroquinone inhibits the reaction [[Tetradecanoylphorbol Acetate co-treated with Ionomycin] results in increased natural killer cell activation]] which results in decreased expression of PRF1 protein, in Spleen, Cells, Cultured (PMID 32702509)
- 2-tert-butylhydroquinone inhibits the reaction [[[Tetradecanoylphorbol Acetate co-treated with Ionomycin] results in increased natural killer cell activation] which results in increased expression of CD69 protein], in Leukocytes (PMID 30171972)
- 2-tert-butylhydroquinone inhibits the reaction [[[Tetradecanoylphorbol Acetate co-treated with Ionomycin] results in increased natural killer cell activation] which results in increased expression of GZMB protein], in Leukocytes (PMID 30171972)
- 2-tert-butylhydroquinone inhibits the reaction [[[Tetradecanoylphorbol Acetate co-treated with Ionomycin] results in increased natural killer cell activation] which results in increased expression of IFNG protein], in Leukocytes (PMID 30171972)
- 2-tert-butylhydroquinone inhibits the reaction [[[Tetradecanoylphorbol Acetate co-treated with Ionomycin] results in increased natural killer cell activation] which results in increased expression of IL2RA protein], in Leukocytes (PMID 30171972)
- 2-tert-butylhydroquinone inhibits the reaction [[[Tetradecanoylphorbol Acetate co-treated with Ionomycin] results in increased natural killer cell activation] which results in increased expression of PRF1 protein], in Leukocytes (PMID 30171972)
- [Tetradecanoylphorbol Acetate co-treated with Ionomycin] results in increased natural killer cell activation, in Leukocytes (PMID 30171972)
- [Tetradecanoylphorbol Acetate co-treated with Ionomycin] results in increased natural killer cell activation, in Spleen, Cells, Cultured (PMID 32702509)
- [[Tetradecanoylphorbol Acetate co-treated with Ionomycin] results in increased natural killer cell activation] which results in increased expression of CD69 protein, in Leukocytes (PMID 30171972)
- [[Tetradecanoylphorbol Acetate co-treated with Ionomycin] results in increased natural killer cell activation] which results in increased expression of IL2RA protein, in Leukocytes (PMID 30171972)
- [Tetradecanoylphorbol Acetate co-treated with Ionomycin co-treated with 2-tert-butylhydroquinone] results in decreased natural killer cell proliferation, in Leukocytes (PMID 30171972)
- Ionomycin inhibits the reaction [apilimod results in decreased phagosome-lysosome fusion], in Femur, Tibia, Bone Marrow, Neutrophils (PMID 28779020)
- [Tetradecanoylphorbol Acetate co-treated with Ionomycin] results in increased positive regulation of ERK1 and ERK2 cascade, in T-Lymphocytes, Cells, Cultured (PMID 23134680)
- [PSMB8 protein co-treated with PSMB10 protein] affects the reaction [[Tetradecanoylphorbol Acetate co-treated with Ionomycin] affects positive regulation of interleukin-10 production], in Spleen, Leukocytes, Cells, Cultured (PMID 22398747)
- [Tetradecanoylphorbol Acetate co-treated with Ionomycin] affects positive regulation of interleukin-10 production, in Spleen, Leukocytes, Cells, Cultured (PMID 22398747)
- lactacystin inhibits the reaction [[Tetradecanoylphorbol Acetate co-treated with Ionomycin] affects positive regulation of interleukin-13 production], in Spleen, Leukocytes, Cells, Cultured (PMID 22398747)
- [Tetradecanoylphorbol Acetate co-treated with Ionomycin] affects positive regulation of interleukin-13 production, in Spleen, Leukocytes, Cells, Cultured (PMID 22398747)
- lactacystin inhibits the reaction [[Tetradecanoylphorbol Acetate co-treated with Ionomycin] affects positive regulation of interleukin-2 production], in Spleen, Leukocytes, Cells, Cultured (PMID 22398747)
- [Tetradecanoylphorbol Acetate co-treated with Ionomycin] affects positive regulation of interleukin-2 production, in Spleen, Leukocytes, Cells, Cultured (PMID 22398747)
- lactacystin inhibits the reaction [[Tetradecanoylphorbol Acetate co-treated with Ionomycin] affects positive regulation of interleukin-4 production], in Spleen, Leukocytes, Cells, Cultured (PMID 22398747)
- [PSMB8 protein co-treated with PSMB10 protein] affects the reaction [[Tetradecanoylphorbol Acetate co-treated with Ionomycin] affects positive regulation of interleukin-4 production], in Spleen, Leukocytes, Cells, Cultured (PMID 22398747)
- [Tetradecanoylphorbol Acetate co-treated with Ionomycin] affects positive regulation of interleukin-4 production, in Spleen, Leukocytes, Cells, Cultured (PMID 22398747)
- [Tetradecanoylphorbol Acetate co-treated with Ionomycin] affects positive regulation of interleukin-6 production, in Spleen, Leukocytes, Cells, Cultured (PMID 22398747)
- [Tetradecanoylphorbol Acetate co-treated with Ionomycin] results in increased positive regulation of protein kinase B signaling, in T-Lymphocytes, Cells, Cultured (PMID 23134680)
- Acetylcysteine inhibits the reaction [di-2-pyridylketone-4,4-dimethyl-3-thiosemicarbazone inhibits the reaction [[Tetradecanoylphorbol Acetate co-treated with Ionomycin] results in increased positive regulation of T cell activation]], in T-Lymphocytes, Cells, Cultured (PMID 23134680)
- bathocuproine sulfonate inhibits the reaction [di-2-pyridylketone-4,4-dimethyl-3-thiosemicarbazone inhibits the reaction [[Tetradecanoylphorbol Acetate co-treated with Ionomycin] results in increased positive regulation of T cell activation]], in T-Lymphocytes, Cells, Cultured (PMID 23134680)
- di-2-pyridylketone-4,4-dimethyl-3-thiosemicarbazone inhibits the reaction [[Tetradecanoylphorbol Acetate co-treated with Ionomycin] results in increased positive regulation of T cell activation], in T-Lymphocytes, Cells, Cultured (PMID 23134680)
- [Tetradecanoylphorbol Acetate co-treated with Ionomycin] results in increased positive regulation of T cell activation, in T-Lymphocytes, Cells, Cultured (PMID 23134680)
- tetrathiomolybdate inhibits the reaction [di-2-pyridylketone-4,4-dimethyl-3-thiosemicarbazone inhibits the reaction [[Tetradecanoylphorbol Acetate co-treated with Ionomycin] results in increased positive regulation of T cell activation]], in T-Lymphocytes, Cells, Cultured (PMID 23134680)
- N-(oxo-5,6-dihydrophenanthridin-2-yl)-N,N-dimethylacetamide hydrochloride inhibits the reaction [[Tetradecanoylphorbol Acetate co-treated with Ionomycin] results in increased positive regulation of T cell proliferation], in Mesentery, Lymph Nodes, CD4-Positive T-Lymphocytes (PMID 20634404)
- [Tetradecanoylphorbol Acetate co-treated with Ionomycin] results in increased positive regulation of T cell proliferation, in Mesentery, Lymph Nodes, CD4-Positive T-Lymphocytes (PMID 20634404)
- lactacystin inhibits the reaction [[Tetradecanoylphorbol Acetate co-treated with Ionomycin] affects positive regulation of tumor necrosis factor production], in Spleen, Leukocytes, Cells, Cultured (PMID 22398747)
- [Tetradecanoylphorbol Acetate co-treated with Ionomycin] affects positive regulation of tumor necrosis factor production, in Spleen, Leukocytes, Cells, Cultured (PMID 22398747)
- lactacystin inhibits the reaction [[Tetradecanoylphorbol Acetate co-treated with Ionomycin] affects positive regulation of type II interferon production], in Spleen, Leukocytes, Cells, Cultured (PMID 22398747)
- [PSMB8 protein co-treated with PSMB10 protein] affects the reaction [[Tetradecanoylphorbol Acetate co-treated with Ionomycin] affects positive regulation of type II interferon production], in Spleen, Leukocytes, Cells, Cultured (PMID 22398747)
- [Tetradecanoylphorbol Acetate co-treated with Ionomycin] affects positive regulation of type II interferon production, in Spleen, Leukocytes, Cells, Cultured (PMID 22398747)
- 6-methoxyflavone inhibits the reaction [[[Tetradecanoylphorbol Acetate co-treated with Ionomycin] affects protein import into nucleus] which results in increased import of NFATC2 protein], in T-Lymphocytes, Cells, Cultured (PMID 25114106)
- Cyclosporine inhibits the reaction [[[Tetradecanoylphorbol Acetate co-treated with Ionomycin] affects protein import into nucleus] which results in increased import of NFATC2 protein], in T-Lymphocytes, Cells, Cultured (PMID 25114106)
- [Tetradecanoylphorbol Acetate co-treated with Ionomycin] affects protein import into nucleus, in T-Lymphocytes, Cells, Cultured (PMID 25114106)
- [[Tetradecanoylphorbol Acetate co-treated with Ionomycin] affects protein import into nucleus] which results in increased import of NFATC2 protein, in T-Lymphocytes, Cells, Cultured (PMID 25114106)
